MNXR203322: 2-(methylaminoethyl)phosphonate oxidase

Reaction: (2-aminoethyl)phosphonate + O2 + H2O = NH4(+) + H2O2 + phosphonoacetaldehyde
Mass and charge balanced.
Compounds:
- (2-aminoethyl)phosphonate (MNXM1692; chebi:57418), C2H8NO3P, charge 0, SMILES [NH3+]CCP(=O)([O-])O
- O2 (MNXM735438; chebi:15379), O2, charge 0, SMILES O=O
- H2O (WATER; mnx:WATER), H2O, charge 0, SMILES [H]O[H]
- NH4(+) (MNXM729302; chebi:28938), H4N, charge 1, SMILES [H][N+]([H])([H])[H]
- H2O2 (MNXM732620; chebi:16240), H2O2, charge 0, SMILES [H]OO[H]
- phosphonoacetaldehyde (MNXM803; chebi:58383), C2H4O4P, charge -1, SMILES O=CCP(=O)([O-])O
EC numbers: 1.5.3.27 (2-(methylaminoethyl)phosphonate oxidase)

The same reaction in each source database:
- Rhea 81235: (2-aminoethyl)phosphonate + O2 + H2O = phosphonoacetaldehyde + H2O2 + NH4(+)
